TsrR regulon
Shewanella loihica PV-4, RegPrecise 3

Biological process: Thiosulfate reduction
Effector: Thiosulfate
Regulator family: [Other]
Regulator locus tag: Shew_0358
Regulog: TsrR - Shewanellaceae
Regulator type: Transcription factor
Size: 14 genes in 2 operons
Method: comparative genomics reconstruction; positions are relative to the first gene's start codon

Regulated operons:
Operon ccmF-2-ccmL-ccmH
  Sites: GCATTTTTAGATCTCAAAAAAG at -169 (score 6.2); GCTTTTTGAGTTATGAAAAATA at -139 (score 5.4)
  ccmF-2 (Shew_0347): Cytochrome c heme lyase subunit CcmF
  ccmL (Shew_0346): Cytochrome c heme lyase subunit CcmL
  ccmH (Shew_0345): Thioredoxin
Operon tsrA-tsrB-tsrC-tsrD-tsrE-tsrF-tsrG-tsrH-tsrI-tsrY-tsrR
  Sites: TATTTTTCATAACTCAAAAAGC at -320 (score 5.4); CTTTTTTGAGATCTAAAAATGC at -290 (score 6.2)
  tsrA (Shew_0348): Predicted thiosulfate respiratory reductase, cytochrome c-552/4 subunit TsrA
  tsrB (Shew_0349): Predicted thiosulfate respiratory reductase, rhodanese domain protein TsrB
  tsrC (Shew_0350): Predicted thiosulfate respiratory reductase maturation protein TsrC, peptidyl-prolyl cis-trans isomerase
  tsrD (Shew_0351): Predicted thiosulfate respiratory reductase maturation protein TsrD, cytochrome c-type heme lyase
  tsrE (Shew_0352): Predicted thiosulfate respiratory reductase, 4Fe-4S protein TsrE
  tsrF (Shew_0353): Predicted thiosulfate respiratory reductase, integral transmembrane protein TsrF
  tsrG (Shew_0354): Predicted thiosulfate respiratory reductase maturation protein, outer-membrane lipoprotein TsrG
  tsrH (Shew_0355): Predicted thiosulfate respiratory reductase maturation protein TsrH
  tsrI (Shew_0356): Predicted thiosulfate respiratory reductasematuration protein TsrI (ATPase)
  tsrY (Shew_0357): Predicted thiosulfate respiratory reductase maturation transmembrane protein TsrJ
  tsrR (Shew_0358): Predicted transcriptional regulator, winged HTH domain
